Cytochrome P450 subfamily 2B (gene CYP2B, UniProt Q2KIF3, BMDBP01534)

Organism: Bos taurus
Type: enzyme
General function: Secondary metabolites biosynthesis, transport and catabolism

Associated metabolites:
Iron; Heme